tnpo3 (ZFIN:ZDB-GENE-040426-708)
Organism: Danio rerio
Type: Gene Ontology causal activity model

Annotated activities:
- tnpo3 acts causally upstream of or within RNA splicing [PMID 27880902]
- tnpo3 acts causally upstream of or within T cell differentiation [PMID 27880902]
- tnpo3 acts causally upstream of or within mRNA processing [PMID 27880902]